Organism: Homo sapiens
Source: DisGeNet, disease

Members (66):
1. ABCA3, ADIPOQ, AGT, AREG, BMP7, CALCA, CAT, CCL11, CCL2, CCL3, CCL4, CCL5, CCN2, CCR2, CCR3, CEBPA, CEBPB, CFD, CMA1, COL3A1, CSF2, CSF3, CXCL2, CXCL8, CYSLTR2, DSP, EDN1, EGF, ELN, FAM13A, FGF1, FGF2, FGF7, FN1, GREM1, HGF, HMGB1, HMOX1, IGF1, IL12B, IL13, IL1B, IL1RN, IL4, IL5, IL6, LAMB1, MECP2, MMP2, MMP9
2. NFE2L2, PARP1, PDGFA, PDGFB, PTX3, SERPINA1, SKIL, SMAD7, SOD1, SOD3, SPP1, STAT6, TGFA, TGFB1, TIMP1, TNF

Category: Pulmonary Fibrosis